Sodium
Organism: Homo sapiens
Source: UniProt keyword, keyword

Members (147):
- ASIC1, ASIC2, ASIC3, ASIC4, ASIC5, ATP12A, ATP1A1, ATP1A2, ATP1A3, ATP1A4, ATP1B1, ATP1B2, ATP1B3, CNGA1, CNGA3, CNGB1, COMMD3, COMMD9, DRD4, FXYD1, FXYD2, FXYD3, FXYD4, FXYD5, FXYD6, FXYD7, HCN1, HCN2, HCN3, HCN4, HEPH, KCNK3, KCNK9, MFSD4B, MT-CO1, NALCN, P2RX7, PDXK, POLB, SCN10A, SCN11A, SCN1A, SCN1B, SCN2A, SCN2B, SCN3A, SCN3B, SCN4A, SCN4B, SCN5A
- SCN8A, SCN9A, SCNN1A, SCNN1B, SCNN1D, SCNN1G, SLC10A1, SLC10A2, SLC10A4, SLC10A5, SLC10A6, SLC10A7, SLC12A1, SLC12A2, SLC12A3, SLC13A1, SLC13A2, SLC13A3, SLC13A4, SLC13A5, SLC17A1, SLC17A2, SLC17A3, SLC17A4, SLC17A6, SLC17A7, SLC17A8, SLC1A1, SLC1A2, SLC1A3, SLC1A5, SLC1A6, SLC20A2, SLC22A4, SLC22A5, SLC23A1, SLC23A2, SLC24A2, SLC24A3, SLC24A4, SLC24A5, SLC34A1, SLC34A2, SLC34A3, SLC38A1, SLC38A11, SLC38A2, SLC38A3, SLC38A4, SLC38A7
- SLC38A9, SLC4A10, SLC4A4, SLC4A5, SLC4A7, SLC4A8, SLC5A1, SLC5A10, SLC5A11, SLC5A12, SLC5A2, SLC5A3, SLC5A4, SLC5A5, SLC5A6, SLC5A7, SLC5A8, SLC5A9, SLC6A1, SLC6A15, SLC6A17, SLC6A2, SLC6A3, SLC6A4, SLC6A5, SLC6A8, SLC8A1, SLC8A2, SLC8A3, SLC8B1, SLC9A1, SLC9A2, SLC9A3, SLC9A4, SLC9A5, SLC9A6, SLC9A7, SLC9A8, SLC9A9, SLC9B1, SLC9B2, SLC9C1, SLC9C2, TNFRSF11A, TRPM2, TRPV1, TRPV3